Text mining of the figure suggests these Homo sapiens genes: STX8

Caption: Regulation of arginine biosynthesis in L. plantarum. (A) Simplified arginine biosynthesis in L. plantarum FB331. CP is a common precursor between arginine synthesis and the de novo pyrimidine pathway. Wild-type L. plantarum harbors CPS. Strain FB331 has CPS-P, the pyrimidine-regulated CPS, deleted so CP synthesis is entirely dependent on the arginine-regulated CPS (CPS-A) encoded by the arginine-repressed operon carA. The genes coding for enzymes that synthesize citrulline from glutamate, ATP, and CO2 are organized on the divergently transcribed carAB and argCJBDF operons (, ). The last two steps that synthesize arginine from citrulline are encoded by the argGH genes. The overlapping argG and argH genes suggest coupled translation and transcription. (B) Model for arginine-dependent repression of arginine biosynthetic operons. The arginine-dependent repression of the three tested operons requires both the argR1 and argR2 gene products, which suggests that the active repressor may be a hexamer composed of ArgR1-ArgR2 molecules, but this hypothesis needs to be experimentally tested. The arrows beneath the genes represent the directions of transcription. (C) Mutation mapping of the Arg operators of the bipolar carA/argC genes. Transcription start sites (+1) are indicated with arrows and were determined experimentally for carA () and argC (data not shown). The proposed nucleotides of the −10 and −35 promoter boxes are underlined. The nucleotide sequence of the carA-argC intergenic region in mutant FB331-14 (Δ4732 to 4780) is detailed at the top. The additional 48 nucleotides found in the wild-type L. plantarum are listed in the rectangle (EMBL database accession no. X99978). The star indicates the T→C mutation found in strain FB331-13. The dotted boxes represent ARG boxes, with bases that are highly conserved among studied E. coli operators and in operators from other organisms in boldface (); mismatched bases found in the proposed L. plantarum ARG box are in lowercase.
Paper: Two Arginine Repressors Regulate Arginine Biosynthesis in Lactobacillus plantarum. Hervé Nicoloff, et al. J Bacteriol. 2004 Sep;186(18):6059-6069. PMC515133, F1
Pathway figure: Regulation of arginine biosynthesis in L
